N(7)-methylguanine-tRNA biosynthesis in Colwellia psychrerythraea (strain 34H / ATCC BAA-681) (Vibrio psychroerythus)

Class: tRNA modification

Member: tRNA (guanine-N(7)-)-methyltransferase, gene trmB (CPS_4146), UniProt Q47WM2, EC 2.1.1.33
  guanosine(46) in tRNA + S-adenosyl-L-methionine = N(7)-methylguanosine(46) in tRNA + S-adenosyl-L-homocysteine [RHEA:42708]
  Function: Catalyzes the formation of N(7)-methylguanine at position 46 (m7G46) in tRNA.
  Evidence for the pathway: by sequence model
